Source: MetaCyc pathway diagram

Processes:
1. monobromobimane + mycothiol => H+ + mycothiol-bimane conjugate + bromide
2. H2O + mycothiol-bimane conjugate => bimane N-acetyl-L-cysteinyl conjugate + GlcN-Ins
   catalysed by: Mca (needs or is activated by Zn2+); Mca (needs or is activated by Zn2+) (inhibited by o-phenanthroline)

This is the pathway mycothiol-mediated detoxification

Identifier: PWY1G-1
